EC 2.1.1.377: [methyl-Co(III) glycine betaine-specific corrinoid protein]--coenzyme M methyltransferase

Class: Transferases (EC 2.-.-.-) > Transferring one-carbon groups (EC 2.1.-.-) > Methyltransferases (EC 2.1.1.-)
Reaction catalysed:
- methyl-Co(III)-[glycine betaine-specific corrinoid protein] + coenzyme M = Co(I)-[glycine betaine-specific corrinoid protein] + methyl-coenzyme M + H(+)
Rhea reactions: methyl-Co(III)-[glycine betaine-specific corrinoid protein] + coenzyme M = Co(I)-[glycine betaine-specific corrinoid protein] + methyl-coenzyme M + H(+) (RHEA:66004)
Comments:
- The enzyme, which is involved in methanogenesis from glycine betaine, catalyzes the transfer of a methyl group bound to the cobalt cofactor of glycine betaine-specific corrinoid protein to coenzyme M, forming the substrate for EC 2.8.4.1, which catalyzes the final step in methanogenesis.
- The enzyme from the methanogenic archaeon Methanolobus vulcani B1d can also catalyze the activity of EC 2.1.1.246.
